Organism: Homo sapiens

Steps (the source gives no order; links and order are inferred where one step's product is used by another):

1.
Inputs: YWHAZ
Outputs: YWHAZ {active, O-phospho-L-serine at 58}
Catalysed by: p38alpha-beta/MAPKAPK2 {active}
Where:
  p38alpha-beta/MAPKAPK2 {active} = complex of p38alpha-beta-active (MAPK14) {active}, MAPKAPK2 {O-phospho-L-threonine at 25, O-phospho-L-threonine at 222, O-phospho-L-serine at 272, O-phospho-L-threonine at 334, O-phospho-L-threonine at 338}
  p38alpha-beta-active (MAPK14) {active} = any of p38 alpha (MAPK14) {active, O-phospho-L-threonine at 180, O4'-phospho-L-tyrosine at 182}, p38 beta (MAPK11) {active, O-phospho-L-threonine at 180, O4'-phospho-L-tyrosine at 182}
PMID: 12861023
Followed by: step 2

2. Complex assembly
Inputs: 2 YWHAZ {active, O-phospho-L-serine at 58}
Outputs: YWHAZ (dimer) {active}
Where:
  YWHAZ (dimer) {active} = complex of 2 YWHAZ {O-phospho-L-serine at 58}
PMID: 12861023
Followed by: step 3

3. Complex assembly
Inputs: RAF1 {active} + YWHAZ (dimer) {active}
Outputs: YWHAZ (dimer)/RAF1 {active}
Where:
  YWHAZ (dimer)/RAF1 {active} = complex of 2 YWHAZ {O-phospho-L-serine at 58}, RAF1
PMID: 12861023

4.
Inputs: CDC25B
Outputs: CDC25B {inactive, O-phospho-L-serine at 323}
Catalysed by: p38alpha-beta/MAPKAPK2 {active}
PMID: 15629715, 11333986
Followed by: step 5

5. Complex assembly
Inputs: CDC25B {inactive, O-phospho-L-serine at 323} + 14-3-3 family
Outputs: CDC25B/14-3-3 family
Where:
  14-3-3 family = any of YWHAH, YWHAZ, YWHAQ, YWHAS (SFN), 14-3-3 E (YWHAE), YWHAG, YWHAB
  CDC25B/14-3-3 family = complex of CDC25B {O-phospho-L-serine at 323}, 14-3-3 family
PMID: 15629715, 11333986
Followed by: G2/M transition checkpoint

6.
Inputs: TSC2
Outputs: TSC2 {active, O-phospho-L-serine at 1210}
Catalysed by: p38alpha-beta/MAPKAPK2 {active}
PMID: 12582162
Followed by: step 7

7. Complex assembly
Inputs: 14-3-3 family + TSC2 {active, O-phospho-L-serine at 1210}
Outputs: 14-3-3 family/TSC2
Where:
  14-3-3 family/TSC2 = complex of 14-3-3 family, TSC2 {active, O-phospho-L-serine at 1210}
PMID: 12582162

8.
Inputs: LSP1
Outputs: LSP1 {active, O-phospho-L-serine at 252}
Catalysed by: p38alpha-beta/MAPKAPK2 {active}
PMID: 8995217, 17481585
Followed by: chemotaxis

9.
Inputs: Hsp27 (HSPB1)
Outputs: Hsp27 (HSPB1) {active, O-phospho-L-serine at 15, O-phospho-L-serine at 78, O-phospho-L-serine at 82}
Catalysed by: p38alpha-beta/MAPKAPK3 {active}
Where:
  p38alpha-beta/MAPKAPK3 {active} = complex of p38alpha-beta-active (MAPK14) {active}, MAPKAPK3 {O-phospho-L-threonine at 201, O-phospho-L-serine at 251, O-phospho-L-threonine at 313, O-phospho-L-threonine at 317}
PMID: 8626550
Followed by: actin cytoskeleton reorganization

10.
Inputs: Hsp27 (HSPB1)
Outputs: Hsp27 (HSPB1) {active, O-phospho-L-serine at 15, O-phospho-L-serine at 78, O-phospho-L-serine at 82}
Catalysed by: p38alpha-beta/MAPKAPK2 {active}
PMID: 1332886, 7750577
Followed by: actin cytoskeleton reorganization

11.
Inputs: ER81 (ETV1)
Outputs: ER81 (ETV1) {inactive, O-phospho-L-serine at 191, O-phospho-L-serine at 216}
Catalysed by: p38alpha-beta/MAPKAPK2 {active}
PMID: 11551945

12.
Inputs: SRF
Outputs: SRF {active, O-phospho-L-serine at 103}
Takes place in: nucleus
Catalysed by: p38alpha-beta/MAPKAPK2 {active}
PMID: 10318869

13.
Inputs: 5-LO (MAPK14)
Outputs: 5-LO (MAPK14) {active, O-phospho-L-serine at 272}
Catalysed by: p38alpha-beta/MAPKAPK2 {active}
PMID: 10779545, 11844797

14.
Inputs: TH
Outputs: TH {active, O-phospho-L-serine at 19}
Catalysed by: p38alpha-beta/MAPKAPK2 {active}
PMID: 9288946

15.
Inputs: CREB1
Outputs: CREB1 {active, O-phospho-L-serine at 133}
Takes place in: nucleus
Catalysed by: p38alpha-beta/MAPKAPK2 {active}
PMID: 8887554

16. Complex assembly
Inputs: TCF3 + p38alpha-beta/MAPKAPK2 {active}
Outputs: p38alpha-beta/MAPKAPK2/TCF3 {inactive}
Where:
  p38alpha-beta/MAPKAPK2/TCF3 {inactive} = complex of MAPKAPK2 {O-phospho-L-threonine at 25, O-phospho-L-threonine at 222, O-phospho-L-serine at 272, O-phospho-L-threonine at 334, O-phospho-L-threonine at 338}, TCF3 {phosphorylated residue}, p38alpha-beta {active}
  p38alpha-beta {active} = any of p38 alpha (MAPK14), p38 beta (MAPK11)
PMID: 10781029

Members (21): CDC25B, CREB1, ETV1, HSPB1, LSP1, MAPK11, MAPK14, MAPKAPK2, MAPKAPK3, RAF1, SFN, SRF, TCF3, TH, TSC2, YWHAB, YWHAE, YWHAG, YWHAH, YWHAQ, YWHAZ

Name of the pathway: p38 signaling mediated by MAPKAP kinases
NCI-Nature Pathway Interaction Database p38_mk2pathway

Outcomes:
- chemotaxis: activators (+): LSP1 {active, O-phospho-L-serine at 252}
- actin cytoskeleton reorganization: activators (+): Hsp27 (HSPB1) {active, O-phospho-L-serine at 15, O-phospho-L-serine at 78, O-phospho-L-serine at 82}
- G2/M transition checkpoint: activators (+): CDC25B/14-3-3 family
- regulation of mRNA stability: activators (+): p38alpha-beta/MAPKAPK2 {active}